AN 215
Homo sapiens, Comparative Toxicogenomics Database, MeSH C416531

AN 215 results in increased expression of mRNA:
- ABCB1 (PMID 16051478)

AN 215 analog affects the expression of:
- BAX (PMID 16003723)

AN 215 analog results in decreased expression of:
- BCL2 (PMID 16003723)
